SynGO synapse annotation of Glra3
Organism: Rattus norvegicus
Type: Gene Ontology causal activity model
Rationale: Fig.6: Postembedding electron microscopy of GlyRα3 on ultrathin sections of mouse retina. The GlyR subunit is localized at the postsynaptic membrane of an amacrine cell synapse (provided by Christian Puller, unpublished data).. Experimental description: "Preembedding electron microscopy on vibratome sections of rat retina."
Gene products: Glra3

Annotated activities:
1. activity of Glra3 [electron microscopy, immunodetection assay: PMID 22574341]
   occurs in: postsynaptic specialization membrane (part of glycinergic synapse (part of retina)) [PMID 22574341]